Galactose metabolism in Homo sapiens
Subsystem of Bordbar2011_HumanErythrocyte_MetabolicNetwork (BioModels MODEL1106080000), a genome-scale metabolic model of Homo sapiens. It holds 6 reactions and 11 genes.

1. galactokinase (GALK)
   ATP + D-Galactose -> ADP + alpha-D-Galactose 1-phosphate + H+  (cytoplasm)
   Genes: Galk1.1

2. galactose-1-phosphate uridylyltransferase (GALT), EC 2.7.7.10, 2.7.7.64
   alpha-D-Galactose 1-phosphate + H+ + UTP <-> Diphosphate + UDPgalactose  (cytoplasm)
   Genes: Galt.1 or Galt.3 or Galt.2

3. UDPglucose 4-epimerase (UDPG4E), EC 5.1.3.2
   UDPglucose <-> UDPgalactose  (cytoplasm)
   Genes: Gale.2 or Gale.1

4. UDPglucose--hexose-1-phosphate uridylyltransferase (UGLT), EC 2.7.7.12
   alpha-D-Galactose 1-phosphate + UDPglucose <-> D-Glucose 1-phosphate + UDPgalactose  (cytoplasm)
   Genes: Galt.1 or Galt.2 or Galt.3

5. UTP-glucose-1-phosphate uridylyltransferase (GALU)
   D-Glucose 1-phosphate + H+ + UTP <-> Diphosphate + UDPglucose  (cytoplasm)
   Genes: Ugp2.2 or Ugp2.1

6. D-Galactose:NADP+ 1-oxidoreductase (GALOR), EC 1.1.1.21
   D-Galactose + H+ + Nicotinamide adenine dinucleotide phosphate - reduced <-> Galactitol + Nicotinamide adenine dinucleotide phosphate  (cytoplasm)
   Genes: Akr1a1.2 or Akr1a1.1 or Akr1b1.1